Pegloticase (USAN/INN)
KEGG drug D09316
Also called: Krystexxa (TN)

Properties
Formula: C1549H2430N408O448S8
Exact mass: 34171.7673
Mol weight: 34192.87
Source: Sus scrofa

Efficacy
Gout suppressant

Diseases
Chronic gout

Classification
Anatomical Therapeutic Chemical (ATC) classification > M MUSCULO-SKELETAL SYSTEM > M04 ANTIGOUT PREPARATIONS > M04A ANTIGOUT PREPARATIONS > M04AX Other antigout preparations > M04AX02 Pegloticase
USP drug classification > Antigout Agents > Pegloticase
New drug approvals in the USA [br08319.html] > New molecular entities and new therapeutic biological products
New drug approvals in the USA, Europe and Japan [br08328.html] > Approval dates by FDA, EMA and PMDA
Pharmacogenomic biomarkers [br08341.html] > Polymorphisms and mutations affecting drug response

Comment
Pegloticase is PEG-recombinant uricase [EC:1.7.3.3]
ATC code: M04AX02
Product: D09316<US>

Cross-references
CAS: 885051-90-1
PubChem: 96025996
